Curated chemical-gene interactions, Comparative Toxicogenomics Database
Organism: Homo sapiens

The compound results in decreased expression of protein:
- CDH2, CTNNB1, MKI67, VEGFA (PMID 39434434)

The compound results in decreased activity of protein:
- ABCB1 (PMID 30790579)
- SLCO1B1 (PMID 32259555)

The compound results in decreased phosphorylation of protein:
- AKT1, GSK3B (PMID 39434434)

The compound results in increased expression of protein:
- CDH1, IFNG (PMID 39434434)

The compound analog results in decreased activity of protein:
- ABCB1 (PMID 30790579)

The compound analog results in increased activity of protein:
- CYP3A4 (PMID 31756459)

The compound results in increased activity of protein:
- CYP3A4 (PMID 31756459)

Interactions in context:
- the compound analog inhibits the reaction [ABCB1 protein results in increased transport of Digoxin] (PMID 30790579)
- the compound inhibits the reaction [ABCB1 protein results in increased transport of Digoxin] (PMID 30790579)
- AKT activator SC79 inhibits the reaction [the compound results in decreased phosphorylation of AKT1 protein] (PMID 39434434)
- AKT activator SC79 inhibits the reaction [the compound results in decreased expression of CTNNB1 protein] (PMID 39434434)
- CYP1A1 protein results in increased metabolism of the compound (PMID 19666078)
- CYP1A2 protein results in increased metabolism of the compound (PMID 19666078)
- CYP1B1 protein results in increased metabolism of the compound (PMID 19666078)
- [the compound analog results in increased activity of CYP3A4 protein] which results in increased metabolism of Midazolam (PMID 31756459)
- [[the compound analog results in increased activity of CYP3A4 protein] which results in increased metabolism of Midazolam] which results in increased chemical synthesis of 1-hydroxymethylmidazolam (PMID 31756459)
- [the compound results in increased activity of CYP3A4 protein] which results in increased metabolism of Midazolam (PMID 31756459)
- [[the compound results in increased activity of CYP3A4 protein] which results in increased metabolism of Midazolam] which results in increased chemical synthesis of 1-hydroxymethylmidazolam (PMID 31756459)
- AKT activator SC79 inhibits the reaction [the compound results in decreased phosphorylation of GSK3B protein] (PMID 39434434)
- AKT activator SC79 inhibits the reaction [the compound results in increased expression of IFNG protein] (PMID 39434434)
- AKT activator SC79 inhibits the reaction [the compound results in decreased expression of MKI67 protein] (PMID 39434434)
- the compound inhibits the reaction [SLC2A1 protein results in increased uptake of 2-(N-(7-nitrobenz-2-oxa-1,3-diazol-4-yl)amino)-2-deoxyglucose] (PMID 36870413)
- [the compound results in decreased activity of SLCO1B1 protein] which results in decreased uptake of Fluvastatin (PMID 32259555)
- AKT activator SC79 inhibits the reaction [the compound results in decreased expression of VEGFA protein] (PMID 39434434)

Effects on cell and tissue processes:
- the compound results in decreased angiogenesis, in Human Umbilical Vein Endothelial Cells (PMID 22707269)
- [the compound analog results in increased susceptibility to Paclitaxel] which results in decreased cellular metabolic process, in Breast, Cell Line, Tumor (PMID 30790579)
- the compound inhibits the reaction [[CYP3A4 protein results in increased metabolism of Dronedarone] which results in decreased cellular metabolic process], in Hep G2 Cells (PMID 31756459)
- the compound promotes the reaction [Sorafenib results in decreased cellular metabolic process], in Hep G2 Cells (PMID 36870413)
- [the compound results in increased susceptibility to Paclitaxel] which results in decreased cellular metabolic process, in Breast, Cell Line, Tumor (PMID 30790579)
- AKT activator SC79 inhibits the reaction [the compound results in increased negative regulation of cell migration], in A549 Cells (PMID 39434434)
- the compound results in increased negative regulation of cell migration, in A549 Cells (PMID 39434434)
- the compound results in increased negative regulation of cell migration, in Lung, Tumor Cells, Cultured (PMID 39434434)
- the compound inhibits the reaction [Methotrexate results in increased negative regulation of cell population proliferation], in HEK293 Cells (PMID 32259555)
- AKT activator SC79 inhibits the reaction [the compound results in increased negative regulation of epithelial to mesenchymal transition], in A549 Cells (PMID 39434434)
- the compound results in increased negative regulation of epithelial to mesenchymal transition, in A549 Cells (PMID 39434434)
- the compound results in increased negative regulation of epithelial to mesenchymal transition, in Lung, Tumor Cells, Cultured (PMID 39434434)
- the compound results in increased negative regulation of mitotic cell cycle, in Human Umbilical Vein Endothelial Cells (PMID 22707269)

Compound: sinensetin (MeSH C059295)
